Text mining of the figure suggests these Homo sapiens genes: JUN, GRK1, MAF, AN, TRA, TES

Caption: Functional intersection of the GPCR-senescence system. (A) Using the BioGrid database (https://thebiogrid.org/) the interacting proteins of several GPCR associated proteins were extracted and assembled into one GPCR-system protein list (red). A cellular senescence associated protein list (blue) was generated using the Reactome Pathway database (https://reactome.org/). (B) Here we show the number of overlapping proteins between the GPCR-system protein (red) list and the cellular senescence associated protein lists (blue). (C) The distribution of the 26 GPCR-senescence overlapping proteins originating from the different GPCR-associated factors are visualized in the donut plot. (D) Next, Enrichr (http://amp.pharm.mssm.edu/Enrichr/) was used to perform pathway analysis of these 26 overlapping proteins, showing cellular senescence as the most enriched pathway in this dataset. Probability (P)-values for each significantly populated signaling pathway are shown in the parentheses. (E) The proteins common to GPCR-associated proteins and cellular senescence were used for further analysis using Textrous! (https://textrous.irp.nia.nih.gov/), which employs latent semantic indexing to achieve a highly data-dependent unbiased appreciation of our data. The biomedical terms semantically associated with the 26-protein input dataset are organized into an agglomerative hierarchical cloud in which the strongest associations are denoted by increased font size and green-to-red color intensity. (F) Lastly we assessed the potential physical relationship with the NetworkAnalyst platform (https://www.networkanalyst.ca/). This platform uses protein-protein interaction analysis by using data extracted from the IMEx consortium (The International Molecular Exchange Consortium) consortium (https://www.imexconsortium.org/). A generic, zero-order, network was created using the 26 overlapping proteins. This data shows that the network is centered upon ubiquitin C (UBC) and is furthermore strongly associated with TRAF6-associated SASP functionality. (For interpretation of the references to color in this figure legend, the reader is referred to the web version of this article.)
Paper: G Protein-Coupled Receptor Systems and Their Role in Cellular Senescence. Paula Santos-Otte, et al. Comput Struct Biotechnol J. 2019;17:1265-1277. PMC6944711, F3
Pathway figure: Functional intersection of the GPCR-senescence system
